Organism: Ehrlichia sennetsu (strain ATCC VR-367 / Miyayama) (Neorickettsia sennetsu)

Sub-pathway: UDP from UMP (UMPK route)
Step 1 of 1: Uridylate kinase, gene pyrH (NSE_0946), UniProt Q2GCI6, EC 2.7.4.22
  UMP + ATP = UDP + ADP [RHEA:24400]
  Regulation: Inhibited by UTP.
  Location: Cytoplasm
  Function: Catalyzes the reversible phosphorylation of UMP to UDP.
  Evidence for the pathway: by sequence model

Sub-pathway: CTP from UDP
Step 2 of 2: CTP synthase, gene pyrG (NSE_0877), UniProt Q2GCQ2, EC 6.3.4.2
  UTP + L-glutamine + ATP + H2O = CTP + L-glutamate + ADP + phosphate + 2 H(+) [RHEA:26426]
  L-glutamine + H2O = L-glutamate + NH4(+) [RHEA:15889]
  UTP + NH4(+) + ATP = CTP + ADP + phosphate + 2 H(+) [RHEA:16597]
  Regulation: Allosterically activated by GTP, when glutamine is the substrate; GTP has no effect on the reaction when ammonia is the substrate. The allosteric effector GTP functions by stabilizing the protein conformation that binds the tetrahedral intermediate(s) formed during glutamine hydrolysis. Inhibited by the product CTP, via allosteric rather than competitive inhibition.
  Function: Catalyzes the ATP-dependent amination of UTP to CTP with either L-glutamine or ammonia as the source of nitrogen. Regulates intracellular CTP levels through interactions with the four ribonucleotide triphosphates.
  Evidence for the pathway: by sequence model

Pathway: CTP biosynthesis via de novo pathway (pyrimidine metabolism) in Ehrlichia sennetsu (strain ATCC VR-367 / Miyayama) (Neorickettsia sennetsu).
